# RCC1-TUBB2B complex

Organism: Homo sapiens
Source: CORUM
Cell line: HeLa cells
Purification: western blot; fluorescence microscopy; Identification by mass spectrometry
Reference: PMID 26496610

RCC1 (regulator of chromosome condensation), a beta propeller chromatin-bound protein, is the guanine nucleotide exchange factor (GEF) for the nuclear GTP binding protein RAN (PMID: 11336674). It is highly expressed and correlated with poor prognosis in soft-tissue sarcomas (STS). Functional studies showed that RCC1 knockdown significantly inhibited the cell cycle transition, proliferation and migration of STS cells in vitro, and the growth of STS xenografts in mice (PMID: 38561375). TUBB2B, one of the the major constituent of microtubules, functions as an oncogene in hepatocellular carcinoma (HCC), and plays a role in promoting cell proliferation and anti-apoptosis through targeting HNF4A/CYP27A1/cholesterol (PMID: 36872411). TUBB2B was found to interact with RCC1 (PMID: 26496610).

Subunits (2):
- RCC1 (regulator of chromosome condensation 1): Regulator of chromosome condensation
- TUBB2B (tubulin beta 2B class IIb): Tubulin beta-2B chain

Functions: beta-tubulin binding; regulation of chromosome condensation
Disease: RCC1 was found to be associated with soft-tissue sarcomas (PMID: 38561375) and TUBB2B with progression of hepatocellular carcinoma (PMID: 36872411).
